Subunit: CMTR1
Organism: Homo sapiens

Complexes listed under this subunit:
1. CMTR1 x2 [PDB; PDB:4n48]